2,4-Dinitrophenol
Rattus norvegicus, Comparative Toxicogenomics Database, MeSH D019297

2,4-Dinitrophenol results in increased activity of protein:
- Cyp1a1 (PMID 18493746)

Interactions in context:
- 2,4-Dinitrophenol inhibits the reaction [Tetrachlorodibenzodioxin results in increased activity of CYP1A1 protein] (PMID 18493746)
- 2,4-Dinitrophenol inhibits the reaction [Tetrachlorodibenzodioxin results in increased activity of CYP1A2 protein] (PMID 18493746)
- GPX4 protein results in decreased susceptibility to 2,4-Dinitrophenol (PMID 19818760)

Effects on cell and tissue processes:
- [2,4-Dinitrophenol co-treated with CGA protein] results in decreased cAMP biosynthetic process, in Leydig Cells, Cells, Cultured (PMID 25447410)
- 2,4-Dinitrophenol results in decreased cAMP biosynthetic process, in Leydig Cells, Cells, Cultured (PMID 25447410)
- 2,4-Dinitrophenol results in increased cellular respiration, in Liver, Mitochondria (PMID 28478158)
- Triclosan inhibits the reaction [2,4-Dinitrophenol results in increased cellular respiration], in Liver, Mitochondria (PMID 28478158)
- 2,4-Dinitrophenol results in decreased energy homeostasis, in Intestine, Small, Intestinal Mucosa, Cell Line (PMID 28450277)
- 2,4-Dinitrophenol results in increased entry of bacterium into host cell, in Intestine, Small, Intestinal Mucosa, Cell Line (PMID 28450277)
- 2,4-Dinitrophenol inhibits the reaction [Deferoxamine results in increased histamine secretion mediated by immunoglobulin], in Peritoneum, Mast Cells (PMID 6188682)
- 2,4-Dinitrophenol results in increased positive regulation of mitochondrial depolarization, in Myocytes, Cardiac, Cells, Cultured (PMID 22226756)
- 2,4-Dinitrophenol results in decreased positive regulation of mitochondrial membrane potential, in PC12 Cells (PMID 27412756)
- 2,4-Dinitrophenol results in increased positive regulation of reactive oxygen species biosynthetic process, in PC12 Cells (PMID 27412756)
- 2,4-Dinitrophenol results in increased response to symbiotic bacterium, in Intestine, Small, Intestinal Mucosa, Cell Line (PMID 28450277)
- 2,4-Dinitrophenol affects testosterone biosynthetic process, in Leydig Cells, Cells, Cultured (PMID 25447410)
- [2,4-Dinitrophenol results in increased uptake of Phenobarbital] which results in decreased transepithelial transport, in Brain, Microvessels, Endothelial Cells, Cells, Cultured (PMID 18063342)
